Organism: Homo sapiens
Source: UniProt family, family

Members (6):
1. MMAA, ZNG1A, ZNG1B, ZNG1C, ZNG1E, ZNG1F

Category: SIMIBI class G3E GTPase